iEC1356_Bl21DE3: Pyruvate metabolism
Organism: Escherichia coli BL21(DE3)
11 reactions and 39 genes.
The model file names no subsystems; reactions are grouped by the subsystem or pathway that their identifiers have in BiGG, VMH, KEGG or MetaCyc, so a group may be only a fragment of its pathway.

reaction | equation | compartment | EC | gene rule | PMID
Acetyl-CoA synthetase | Acetate + ATP + CoA => Acetyl-CoA + AMP + Diphosphate | cytosol | 6.2.1.1 | ECD_RS20740 | -
Acetaldehyde dehydrogenase (acetylating) | Acetaldehyde + CoA + NAD+ <=> Acetyl-CoA + H+ + NADH | cytosol | 1.2.1.10 | ECD_RS01610 or ECD_RS06480 | -
Pyruvate synthase | CoA + 2 Flavodoxin semi oxidized + Pyruvate <=> Acetyl-CoA + CO2 + 2 Flavodoxin reduced + H+ | cytosol | - | (ECD_RS03290 and ECD_RS07205) or (ECD_RS14260 and ECD_RS07205) | -
Phosphotransacetylase | Acetyl-CoA + Phosphate <=> Acetyl phosphate + CoA | cytosol | 2.3.1.8 | ECD_RS11525 or ECD_RS12205 | -
Acetate kinase | Acetate + ATP <=> Acetyl phosphate + ADP | cytosol | 2.7.2.15, 2.7.2.1 | ECD_RS15530 or ECD_RS11520 or ECD_RS09575 | -
Alcohol dehydrogenase (ethanol) | Ethanol + NAD+ <=> Acetaldehyde + H+ + NADH | cytosol | 1.1.1.71, 1.1.1.1 | ECD_RS07645 or ECD_RS06480 or ECD_RS01635 | -
D-lactate dehydrogenase | D-Lactate + NAD+ <=> H+ + NADH + Pyruvate | cytosol | 1.1.1.28 | ECD_RS10695 or ECD_RS07220 | -
Pyruvate formate lyase | CoA + Pyruvate => Acetyl-CoA + Formate | cytosol | 2.3.1.54 | (pflA and ECD_RS04820) or (pflA and ECD_RS15525) or (ECD_RS20115 and ECD_RS20120) or ((pflA and ECD_RS04820) and ECD_RS12870) | -
Formate-hydrogen lyase | Formate + H+ => CO2 + Hydrogen | cytosol | - | (FdhF and (ECD_RS12335 and ECD_RS12340 and hycD and ECD_RS12350 and hyfE and ECD_RS12360 and ECD_RS12365 and ECD_RS12370 and ECD_RS12375 and ECD_RS12380)) or (FdhF and (ECD_RS13410 and ECD_RS13415 and hycE and hycD and ECD_RS13430 and ECD_RS13435)) | - Closed in the default model.
Pyruvate decarboxylase | H+ + Pyruvate => Acetaldehyde + CO2 | cytosol | 4.1.1.1 | ECD_RS22325 | -
Oxaloacetate decarboxylase | H+ + Oxaloacetate => CO2 + Pyruvate | cytosol | 4.1.1.3, 1.1.1.38, 1.1.1.40 | ECD_RS09580 | -

Genes: ECD_RS20740, ECD_RS15530, ECD_RS11520, ECD_RS09575, ECD_RS01610, ECD_RS06480, ECD_RS07645, ECD_RS01635, FdhF, ECD_RS12335, ECD_RS12340, hycD, ECD_RS12350, hyfE, ECD_RS12360, ECD_RS12365, ECD_RS12370, ECD_RS12375, ECD_RS12380, ECD_RS13410, ECD_RS13415, hycE, ECD_RS13430, ECD_RS13435, ECD_RS10695, ECD_RS07220, pflA, ECD_RS04820, ECD_RS15525, ECD_RS20115, ECD_RS20120, ECD_RS12870, ECD_RS09580, ECD_RS03290, ECD_RS07205, ECD_RS14260, ECD_RS11525, ECD_RS12205, ECD_RS22325